Reaction: NADH (MNXM10) + (E)-non-2-enoate (MNXM1108201) + 2 H(+) (MNXM1) = (E)-non-2-enal (MNXM1108482) + NAD(+) (MNXM8) + H2O (WATER)
Mass and charge balanced.
Compounds:
- NADH (MNXM10; chebi:57945), C21H27N7O14P2, charge -2, SMILES NC(=O)C1=CN([C@@H]2O[C@H](COP(=O)([O-])OP(=O)([O-])OC[C@H]3O[C@@H](N4C=NC5=C4N=CN=C5N)[C@H](O)[C@@H]3O)[C@@H](O)[C@H]2O)C=CC1
- (E)-non-2-enoate (MNXM1108201; chebi:143908), C9H15O2, charge -1, SMILES CCCCCC/C=C/C(=O)[O-]
- H(+) (MNXM1; mnx:PROTON), H, charge 1, SMILES [H+]
- (E)-non-2-enal (MNXM1108482; chebi:142592), C9H16O, charge 0, SMILES CCCCCC/C=C/C=O
- NAD(+) (MNXM8; chebi:57540), C21H26N7O14P2, charge -1, SMILES NC(=O)C1=CC=C[N+]([C@@H]2O[C@H](COP(=O)([O-])OP(=O)([O-])OC[C@H]3O[C@@H](N4C=NC5=C4N=CN=C5N)[C@H](O)[C@@H]3O)[C@@H](O)[C@H]2O)=C1
- H2O (WATER; mnx:WATER), H2O, charge 0, SMILES [H]O[H]

The same reaction in each source database:
- Rhea: (E)-non-2-enal + NAD(+) + H2O = (E)-non-2-enoate + NADH + 2 H(+)
- SABIO-RK: NAD+ + H2O + trans-2-Nonenal = NADH + H+ + trans-2-Nonenoic acid

Names: aldehyde dehydrogenase (NAD(+))
EC numbers: 1.2.1.3 (aldehyde dehydrogenase (NAD(+)))
Source identifiers: Rhea 69767, SABIO-RK 14944
MetaNetX MNXR172747
